3-O-(N-acetyl-beta-D-glucosaminyl)-L-seryl-[protein] (cpd42262) in ModelSEED biochemistry

Formed in:
- UDP-N-acetylglucosamine + L-seryl-[protein] <=> UDP + H+ + 3-O-(N-acetyl-beta-D-glucosaminyl)-L-seryl-[protein] (rxn52713)
Consumed in:
- H2O + 3-O-(N-acetyl-beta-D-glucosaminyl)-L-seryl-[protein] <=> N-Acetyl-D-glucosamine + L-seryl-[protein] (rxn52706)